iND750: Quinone Biosynthesis
Organism: Saccharomyces cerevisiae S288C
10 reactions and 17 genes.

1. OHPHM6n
   2-Octaprenyl-6-hydroxyphenol (5 repeating units) + S-Adenosyl-L-methionine => 2-Octaprenyl-6-methoxyphenol (5 repeating units) + S-Adenosyl-L-homocysteine + H+  (nucleus)
   Genes: DIM1 [YPL266W]
   MetaNetX MNXR102171

2. OMPHHX6m
   2-Octaprenyl-6-methoxyphenol (5 repeating units) + 0.5 O2 => 2-Octaprenyl-6-methoxy-1,4-benzoquinol (5 repeating units)  (mitochondria)
   MetaNetX MNXR102193

3. OMBZLM6m
   2-Octaprenyl-6-methoxy-1,4-benzoquinol (5 repeating units) + S-Adenosyl-L-methionine => 2-Octaprenyl3-methyl-6-methoxy-1,4-benzoquinol (5 repeating units) + S-Adenosyl-L-homocysteine + H+  (mitochondria)
   Genes: COQ5 [YML110C]
   MetaNetX MNXR102179

4. OMMBLHX6m
   2-Octaprenyl3-methyl-6-methoxy-1,4-benzoquinol (5 repeating units) + 0.5 O2 => 2-Octaprenyl-3-methyl-5-hydroxy-6-methoxy-1,4-benzoquinol (5 repeating units)  (mitochondria)
   Genes: COQ6 [YGR255C]
   MetaNetX MNXR102189

5. DMQMT6m
   2-Octaprenyl-3-methyl-5-hydroxy-6-methoxy-1,4-benzoquinol (5 repeating units) + S-Adenosyl-L-methionine => S-Adenosyl-L-homocysteine + H+ + Ubiquinol 6  (mitochondria)
   Genes: COQ3 [YOL096C]
   MetaNetX MNXR97528

6. Chorismate pyruvate lyase (CHRPL), EC 4.1.3.40
   Chorismate => 4-Hydroxybenzoate + Pyruvate  (cytosol)
   Genes: TRP3 [YKL211C] or TRP2 [YER090W]
   Rhea 16508, 16505; KEGG R01302; MetaNetX MNXR96711

7. HBZOPT6
   4-Hydroxybenzoate + All-trans-Octaprenyl diphosphate (5 repeating units) => 3 Hexaprenyl 4 hydroxybenzoate + Diphosphate  (cytosol)
   Genes: (RAM1 [YDL090C] and RAM2 [YKL019W]) or (CDC43 [YGL155W] and RAM2 [YKL019W]) or SRT1 [YMR101C] or (BET4 [YJL031C] and BET2 [YPR176C]) or RER2 [YBR002C]
   MetaNetX MNXR100568

8. OPHBDC6
   3 Hexaprenyl 4 hydroxybenzoate + H+ => 2-Octaprenylphenol (5 repeating units) + CO2  (cytosol)
   Genes: PAD1 [YDR538W]
   MetaNetX MNXR102202

9. OPHHX6
   2-Octaprenylphenol (5 repeating units) + 0.5 O2 => 2-Octaprenyl-6-hydroxyphenol (5 repeating units)  (cytosol)
   MetaNetX MNXR102205

10. HBZOPT6m (HBZOPT6m_1)
   4-Hydroxybenzoate + All-trans-Octaprenyl diphosphate (5 repeating units) => 3 Hexaprenyl 4 hydroxybenzoate + Diphosphate  (mitochondria)
   Genes: COX10 [YPL172C] or COQ1 [YBR003W] or COQ2 [YNR041C]
   MetaNetX MNXR100568

Genes: DIM1, COQ5, COQ6, PAD1, TRP3, TRP2, COQ3, RAM1, RAM2, CDC43, SRT1, BET4, BET2, RER2, COX10, COQ1, COQ2